Relations of Homo sapiens 3alpha,7alpha,12alpha-trihydroxy-5beta-cholest-24-en-26-oyl-CoA in Recon X, through Pathway Commons
Pathway Commons derived these pairs by rule from the database's reactions. Any PMIDs belong to those reactions, and may not test the pair.

3alpha,7alpha,12alpha-trihydroxy-5beta-cholest-24-en-26-oyl-CoA is produced from (25R)-3alpha,7alpha,12alpha-trihydroxy-5beta-cholestan-26-oyl-CoA(4-) [PMID 8943006, 11356170]; (25S)-3alpha,7alpha,12alpha-trihydroxy-5beta-cholestanoyl-CoA [PMID 8387517, 8943006].
3alpha,7alpha,12alpha-trihydroxy-5beta-cholest-24-en-26-oyl-CoA is used to produce 3alpha,7alpha,12alpha,24-tetrahydroxy-5beta-cholestan-26-oyl-CoA [PMID 11330072]; 3alpha,7alpha,12alpha-trihydroxy-24-oxo-5beta-cholestan-26-oyl-CoA(4-).